RASSF5 (Ras association (RalGDS/AF-6) domain family member 5)
Signalling relations curated in SPIKE. Organism: Homo sapiens.

Interacts with: MAP1LC3A [PMID 20562859]; RAP1B (IP) [PMID 16713569]; MAP1LC3B [PMID 20562859]; RASSF7 (IP) [PMID 9488663]; MST1 [PMID 15109305]; RRAS2 (IP) [PMID 16713569]; KRAS (IP) [PMID 11857081, 16713569]; RRAS (IP) [PMID 16713569]; MRAS (IP) [PMID 16713569]; RAP1A (Y2H) [PMID 12845325, 17145710]; RAP2A (IP) [PMID 16713569]; APPBP2 (Y2H) [PMID 19060904]; UBQLN1 (IP) [PMID 16713569]; RASSF1 (IP) [PMID 11857081, 16713569]; STK3 (Y2H) [PMID 17145710]; STK4 (IP) [PMID 16713569]; HRAS (Y2H) [PMID 9488663, 17145710, 18596699]